Triacylglycerol (18:1(11Z)/18:1(11Z)/18:1(9Z)) (cpd30584) in ModelSEED biochemistry

Formed in:
- Oleoyl-CoA + 1,2-Diacyl-sn-glycerol (1,2-di-(11Z)-octadecenoyl, 18:1(11Z)/18:1(11Z)) <=> CoA + Triacylglycerol (18:1(11Z)/18:1(11Z)/18:1(9Z)) (rxn34820)
- 1-Hexadecanoyl-2-(9Z-octadecenoyl)-sn-glycero-3-phosphate + 1,2-Diacyl-sn-glycerol (1,2-di-(11Z)-octadecenoyl, 18:1(11Z)/18:1(11Z)) <=> 1-hexadecanoyl-sn-glycerol 3-phosphate + Triacylglycerol (18:1(11Z)/18:1(11Z)/18:1(9Z)) (rxn35053)
- 1,2-Diacyl-sn-glycerol (1,2-di-(11Z)-octadecenoyl, 18:1(11Z)/18:1(11Z)) + 1-octadecanoyl,2-(9Z)-octadecenoyl-sn-glycerol 3-phosphate <=> 1-octadecanoyl-sn-glycerol 3-phosphate + Triacylglycerol (18:1(11Z)/18:1(11Z)/18:1(9Z)) (rxn35054)
- 1,2-Diacyl-sn-glycerol (1,2-di-(11Z)-octadecenoyl, 18:1(11Z)/18:1(11Z)) + 1-(11Z)-octadecenoyl,2-(9Z)-octadecenoyl-sn-glycerol 3-phosphate <=> 1-octadec-11-enoyl-sn-glycerol 3-phosphate + Triacylglycerol (18:1(11Z)/18:1(11Z)/18:1(9Z)) (rxn35055)
- 1,2-Diacyl-sn-glycerol (1,2-di-(11Z)-octadecenoyl, 18:1(11Z)/18:1(11Z)) + 1,2-di-(9Z)-octadecenoyl-sn-glycerol 3-phosphate <=> 1-octadec-9-enoyl-sn-glycerol 3-phosphate + Triacylglycerol (18:1(11Z)/18:1(11Z)/18:1(9Z)) (rxn35056)
Consumed in:
- H2O + Triacylglycerol (18:1(11Z)/18:1(11Z)/18:1(9Z)) <=> H+ + 1,2-Diacyl-sn-glycerol (1,2-di-(11Z)-octadecenoyl, 18:1(11Z)/18:1(11Z)) + octadecenoate (18:1(9Z)) (rxn35114)